Reaction: a ceramide EOS (MNXM1134208) + O2 (MNXM735438) = a 9R-HPODE-esterified omega-hydroxyacyl-sphingosine (MNXM1562665)
Mass and charge balanced.
Compounds:
- a ceramide EOS (MNXM1134208; metacycM:Ceramide-EOS), C25H42NO5*2, charge 0, SMILES [*]/C=C/[C@@H](O)[C@H](CO)NC(=O)C[*]OC(=O)CCCCCCC/C=C\C/C=C\CCCCC
- O2 (MNXM735438; chebi:15379), O2, charge 0, SMILES O=O
- a 9R-HPODE-esterified omega-hydroxyacyl-sphingosine (MNXM1562665; metacycM:9R-HPODE-EOS), C25H42NO7*2, charge 0, SMILES [*]/C=C/[C@@H](O)[C@H](CO)NC(=O)C[*]OC(=O)CCCCCCC[C@H](/C=C/C=C\CCCCC)OO

The same reaction in each source database:
- MetaCyc: a ceramide EOS + dioxygen => a 9R-HPODE-esterified omega-hydroxyacyl-sphingosine

Names: linolenate 9R-lipoxygenase
EC numbers: 1.13.11.61 (linolenate 9R-lipoxygenase)
Source identifiers: MetaCyc RXN-12760
MetaNetX MNXR196693
